Pathway: pyridoxal 5'-phosphate salvage
Organism: Alteromonas mediterranea (strain DSM 17117 / CIP 110805 / LMG 28347 / Deep ecotype)

Class: Cofactor metabolism

Sub-pathway: pyridoxal 5'-phosphate from pyridoxamine 5'-phosphate
Step 1 of 1: Pyridoxine/pyridoxamine 5'-phosphate oxidase, gene pdxH (MADE_1012505), UniProt B4RVA4, EC 1.4.3.5
  pyridoxamine 5'-phosphate + O2 + H2O = pyridoxal 5'-phosphate + H2O2 + NH4(+) [RHEA:15817]
  pyridoxine 5'-phosphate + O2 = pyridoxal 5'-phosphate + H2O2 [RHEA:15149]
  Cofactors: FMN
  Evidence for the pathway: by sequence model

Sub-pathway: pyridoxal 5'-phosphate from pyridoxine 5'-phosphate
Step 1 of 1: Pyridoxine/pyridoxamine 5'-phosphate oxidase, gene pdxH (MADE_1012505), UniProt B4RVA4, EC 1.4.3.5
  pyridoxamine 5'-phosphate + O2 + H2O = pyridoxal 5'-phosphate + H2O2 + NH4(+) [RHEA:15817]
  pyridoxine 5'-phosphate + O2 = pyridoxal 5'-phosphate + H2O2 [RHEA:15149]
  Cofactors: FMN
  Evidence for the pathway: by sequence model
